Cg3261 regulon
Corynebacterium jeikeium K411, RegPrecise 3

Biological process: Multidrug resistance; Multidrug efflux
Regulator family: GntR/Others
Regulator locus tag: jk0088
Regulog: Cg3261 - Corynebacteriaceae
Regulator type: Transcription factor
Size: 3 genes in 1 operons
Method: comparative genomics reconstruction; positions are relative to the first gene's start codon

Regulated operons:
- lp_2742-lp_2743-lp_2744. Site: TATGGTTAGTTACACAAGTAACCAACCAAC at -109 (score 7). Genes: lp_2742 (jk0088): Transcriptional regulator, GntR family; lp_2743 (jk0089): ABC-type multidrug transport system, ATPase component; lp_2744 (jk0090): ABC-type multidrug transport system, permease component.
